Reaction: D-ornithine (MNXM1148) [side 1] + H(+) (MNXM1) [side 1] + ADP (MNXM40333) [side 1] + phosphate (MNXM9) [side 1] = D-ornithine (MNXM1148) [side 2] + ATP (MNXM3) [side 1] + H2O (WATER) [side 1]
Mass and charge balanced. Transport between compartments.
Compounds:
- D-ornithine (MNXM1148; chebi:57668), C5H13N2O2, charge 1, SMILES [NH3+]CCC[C@@H]([NH3+])C(=O)[O-]
- H(+) (MNXM1; mnx:PROTON), H, charge 1, SMILES [H+]
- ADP (MNXM40333; chebi:456216), C10H12N5O10P2, charge -3, SMILES NC1=NC=NC2=C1N=CN2[C@@H]1O[C@H](COP(=O)([O-])OP(=O)([O-])[O-])[C@@H](O)[C@H]1O
- phosphate (MNXM9; chebi:43474), HO4P, charge -2, SMILES [H]OP(=O)([O-])[O-]
- ATP (MNXM3; chebi:30616), C10H12N5O13P3, charge -4, SMILES NC1=NC=NC2=C1N=CN2[C@@H]1O[C@H](COP(=O)([O-])OP(=O)([O-])OP(=O)([O-])[O-])[C@@H](O)[C@H]1O
- H2O (WATER; mnx:WATER), H2O, charge 0, SMILES [H]O[H]

The same reaction in each source database:
- BiGG: ADP C10H12N5O10P2 [cytosol] + H+ [cytosol] + Phosphate [cytosol] + D-Ornithine [cytosol] = ATP C10H12N5O13P3 [cytosol] + H2O H2O [cytosol] + D-Ornithine [periplasm]

Names: D Ornithine transport via ABC system periplasm

Source identifiers: BiGG DORNabcpp
MetaNetX MNXR156004
